TL8-506
Homo sapiens, Comparative Toxicogenomics Database, MeSH C000723777

TL8-506 results in increased secretion of protein:
- CXCL10 (PMID 35688559)

Interactions in context:
- [TL8-506 co-treated with Poly I-C] results in increased expression of ABAT mRNA (PMID 35688559)
- [TL8-506 co-treated with IFNG protein] results in increased expression of ACOD1 mRNA (PMID 35688559)
- [TL8-506 co-treated with IFNG protein] results in increased expression of ADIRF mRNA (PMID 35688559)
- [TL8-506 co-treated with IFNG protein] results in increased expression of AIM2 mRNA (PMID 35688559)
- [TL8-506 co-treated with Poly I-C] results in increased expression of AMIGO2 mRNA (PMID 35688559)
- [TL8-506 co-treated with IFNG protein] results in increased expression of ANKRD22 mRNA (PMID 35688559)
- [TL8-506 co-treated with IFNG protein] results in increased expression of APOBR mRNA (PMID 35688559)
- [TL8-506 co-treated with Poly I-C] results in increased expression of APOBR mRNA (PMID 35688559)
- [TL8-506 co-treated with IFNG protein] results in increased expression of APOL1 mRNA (PMID 35688559)
- [TL8-506 co-treated with IFNG protein] results in increased expression of APOL4 mRNA (PMID 35688559)
- [TL8-506 co-treated with IFNG protein] results in increased expression of AQP9 mRNA (PMID 35688559)
- [TL8-506 co-treated with IFNG protein] results in increased expression of ATP10A mRNA (PMID 35688559)
- [TL8-506 co-treated with Poly I-C] results in increased expression of ATP6V0A2 mRNA (PMID 35688559)
- [TL8-506 co-treated with Poly I-C] results in increased expression of B3GNT7 mRNA (PMID 35688559)
- [TL8-506 co-treated with Poly I-C] results in increased expression of B4GALT5 mRNA (PMID 35688559)
- [TL8-506 co-treated with IFNG protein] results in increased expression of BAALC mRNA (PMID 35688559)
- [TL8-506 co-treated with Poly I-C] results in increased expression of BAALC mRNA (PMID 35688559)
- [TL8-506 co-treated with IFNG protein] results in increased expression of BATF mRNA (PMID 35688559)
- [TL8-506 co-treated with IFNG protein] results in increased expression of CACNA1A mRNA (PMID 35688559)
- [TL8-506 co-treated with IFNG protein] results in increased expression of CASP10 mRNA (PMID 35688559)
- [TL8-506 co-treated with Poly I-C] results in increased secretion of CCL20 protein (PMID 35688559)
- [TL8-506 co-treated with IFNG protein] results in increased expression of CCL3 mRNA (PMID 35688559)
- [TL8-506 co-treated with Poly I-C] results in increased expression of CCL3 mRNA (PMID 35688559)
- [TL8-506 co-treated with Poly I-C] results in increased secretion of CCL3 protein (PMID 35688559)
- [TL8-506 co-treated with IFNG protein] results in increased expression of CCL3L1 mRNA (PMID 35688559)
- [TL8-506 co-treated with Poly I-C] results in increased expression of CCL3L1 mRNA (PMID 35688559)
- [TL8-506 co-treated with IFNG protein] results in increased expression of CCL4 mRNA (PMID 35688559)
- [TL8-506 co-treated with Poly I-C] results in increased expression of CCL4 mRNA (PMID 35688559)
- [TL8-506 co-treated with Poly I-C] results in increased secretion of CCL4 protein (PMID 35688559)
- [TL8-506 co-treated with IFNG protein] results in increased expression of CCL4L2 mRNA (PMID 35688559)
- [TL8-506 co-treated with Poly I-C] results in increased expression of CCL4L2 mRNA (PMID 35688559)
- [TL8-506 co-treated with IFNG protein] results in increased expression of CCL5 mRNA (PMID 35688559)
- [TL8-506 co-treated with IFNG protein] results in increased secretion of CCL5 protein (PMID 35688559)
- [TL8-506 co-treated with Poly I-C] results in increased expression of CCL5 mRNA (PMID 35688559)
- [TL8-506 co-treated with IFNG protein] results in increased expression of CCND2 mRNA (PMID 35688559)
- [TL8-506 co-treated with Poly I-C] results in increased expression of CCR7 mRNA (PMID 35688559)
- [TL8-506 co-treated with Poly I-C] results in increased expression of CD200 mRNA (PMID 35688559)
- [TL8-506 co-treated with IFNG protein] results in increased expression of CD274 mRNA (PMID 35688559)
- [TL8-506 co-treated with IFNG protein] results in increased expression of CD300E mRNA (PMID 35688559)
- [TL8-506 co-treated with IFNG protein] results in increased expression of CD40 mRNA (PMID 35688559)
- [TL8-506 co-treated with Poly I-C] results in increased expression of CD40 mRNA (PMID 35688559)
- [TL8-506 co-treated with Poly I-C] results in increased expression of CD44 mRNA (PMID 35688559)
- [TL8-506 co-treated with Poly I-C] results in increased expression of CDC42EP3 mRNA (PMID 35688559)
- [TL8-506 co-treated with IFNG protein] results in increased expression of CDH1 mRNA (PMID 35688559)
- [TL8-506 co-treated with Poly I-C] results in increased expression of CDH1 mRNA (PMID 35688559)
- [TL8-506 co-treated with Poly I-C] results in increased expression of CDK6 mRNA (PMID 35688559)
- [TL8-506 co-treated with Poly I-C] results in increased expression of CKB mRNA (PMID 35688559)
- [TL8-506 co-treated with Poly I-C] results in increased expression of CLCF1 mRNA (PMID 35688559)
- [TL8-506 co-treated with IFNG protein] results in increased expression of CMPK2 mRNA (PMID 35688559)
- [TL8-506 co-treated with IFNG protein] results in increased expression of CREB5 mRNA (PMID 35688559)
- [TL8-506 co-treated with IFNG protein] results in increased expression of CSF2 mRNA (PMID 35688559)
- [TL8-506 co-treated with Poly I-C] results in increased expression of CSF2 mRNA (PMID 35688559)
- [TL8-506 co-treated with Poly I-C] results in increased secretion of CSF2 protein (PMID 35688559)
- [TL8-506 co-treated with IFNG protein] results in increased expression of CSF2RB mRNA (PMID 35688559)
- [TL8-506 co-treated with IFNG protein] results in increased expression of CSF3 mRNA (PMID 35688559)
- [TL8-506 co-treated with Poly I-C] results in increased expression of CSRP2 mRNA (PMID 35688559)
- [TL8-506 co-treated with Poly I-C] results in increased secretion of CXCL1 protein (PMID 35688559)
- [TL8-506 co-treated with IFNG protein] results in increased expression of CXCL10 mRNA (PMID 35688559)
- [TL8-506 co-treated with IFNG protein] results in increased expression of CXCL10 protein (PMID 35688559)
- [TL8-506 co-treated with IFNG protein] results in increased secretion of CXCL10 protein (PMID 35688559)
- [TL8-506 co-treated with IFNG protein] results in increased expression of CXCL11 mRNA (PMID 35688559)
- [TL8-506 co-treated with IFNG protein] results in increased secretion of CXCL11 protein (PMID 35688559)
- [TL8-506 co-treated with Poly I-C] results in increased expression of CXCL8 mRNA (PMID 35688559)
- [TL8-506 co-treated with IFNG protein] results in increased expression of CXCL9 mRNA (PMID 35688559)
- [TL8-506 co-treated with IFNG protein] results in increased secretion of CXCL9 protein (PMID 35688559)
- [TL8-506 co-treated with Poly I-C] results in increased expression of DDX21 mRNA (PMID 35688559)
- [TL8-506 co-treated with Poly I-C] results in increased expression of DDX60 mRNA (PMID 35688559)
- [TL8-506 co-treated with Poly I-C] results in increased expression of DHX58 mRNA (PMID 35688559)
- [TL8-506 co-treated with IFNG protein] results in increased expression of DLL4 mRNA (PMID 35688559)
- [TL8-506 co-treated with IFNG protein] results in increased expression of DNAAF1 mRNA (PMID 35688559)
- [TL8-506 co-treated with IFNG protein] results in increased expression of DYRK3 mRNA (PMID 35688559)
- [TL8-506 co-treated with Poly I-C] results in increased expression of EBI3 mRNA (PMID 35688559)
- [TL8-506 co-treated with IFNG protein] results in increased expression of ELOVL7 mRNA (PMID 35688559)
- [TL8-506 co-treated with IFNG protein] results in increased expression of EPB41L5 mRNA (PMID 35688559)
- [TL8-506 co-treated with Poly I-C] results in increased expression of EPB41L5 mRNA (PMID 35688559)
- [TL8-506 co-treated with IFNG protein] results in increased expression of EPC2 mRNA (PMID 35688559)
- [TL8-506 co-treated with IFNG protein] results in increased expression of ETV7 mRNA (PMID 35688559)
- [TL8-506 co-treated with IFNG protein] results in increased expression of EXT1 mRNA (PMID 35688559)
- [TL8-506 co-treated with Poly I-C] results in increased expression of EXT1 mRNA (PMID 35688559)
- [TL8-506 co-treated with Poly I-C] results in increased expression of FAM126A mRNA (PMID 35688559)
- [TL8-506 co-treated with IFNG protein] results in increased expression of FJX1 mRNA (PMID 35688559)
- [TL8-506 co-treated with Poly I-C] results in increased expression of FLT1 mRNA (PMID 35688559)
- [TL8-506 co-treated with Poly I-C] results in increased expression of FOSL1 mRNA (PMID 35688559)
- [TL8-506 co-treated with Poly I-C] results in increased expression of FOXP1 mRNA (PMID 35688559)
- [TL8-506 co-treated with IFNG protein] results in increased expression of FSD1L mRNA (PMID 35688559)
- [TL8-506 co-treated with Poly I-C] results in increased expression of FSD1L mRNA (PMID 35688559)
- [TL8-506 co-treated with IFNG protein] results in increased expression of FXYD6 mRNA (PMID 35688559)
- [TL8-506 co-treated with Poly I-C] results in increased expression of FXYD6 mRNA (PMID 35688559)
- [TL8-506 co-treated with IFNG protein] results in increased expression of G0S2 mRNA (PMID 35688559)
- [TL8-506 co-treated with Poly I-C] results in increased expression of G0S2 mRNA (PMID 35688559)
- [TL8-506 co-treated with Poly I-C] results in increased expression of GALNT12 mRNA (PMID 35688559)
- [TL8-506 co-treated with Poly I-C] results in increased expression of GALNT3 mRNA (PMID 35688559)
- [TL8-506 co-treated with IFNG protein] results in increased expression of GBP1 mRNA (PMID 35688559)
- [TL8-506 co-treated with IFNG protein] results in increased expression of GBP4 mRNA (PMID 35688559)
- [TL8-506 co-treated with IFNG protein] results in increased expression of GBP5 mRNA (PMID 35688559)
- [TL8-506 co-treated with IFNG protein] results in increased expression of GBP7 mRNA (PMID 35688559)
- [TL8-506 co-treated with Poly I-C] results in increased expression of GNS mRNA (PMID 35688559)
- [TL8-506 co-treated with IFNG protein] results in increased expression of GPATCH4 mRNA (PMID 35688559)
- [TL8-506 co-treated with IFNG protein] results in increased expression of GPR171 mRNA (PMID 35688559)
- [TL8-506 co-treated with Poly I-C] results in increased expression of GRWD1 mRNA (PMID 35688559)
- [TL8-506 co-treated with Poly I-C] results in increased expression of GTPBP4 mRNA (PMID 35688559)
- [TL8-506 co-treated with IFNG protein] results in increased expression of HAPLN3 mRNA (PMID 35688559)
- [TL8-506 co-treated with Poly I-C] results in increased expression of HAUS6 mRNA (PMID 35688559)
- [TL8-506 co-treated with IFNG protein] results in increased expression of HECW2 mRNA (PMID 35688559)
- [TL8-506 co-treated with Poly I-C] results in increased expression of HERC5 mRNA (PMID 35688559)
- [TL8-506 co-treated with Poly I-C] results in increased expression of HERC6 mRNA (PMID 35688559)
- [TL8-506 co-treated with IFNG protein] results in increased expression of HLA-DOB mRNA (PMID 35688559)
- [TL8-506 co-treated with Poly I-C] results in increased expression of HLA-DOB mRNA (PMID 35688559)
- [TL8-506 co-treated with Poly I-C] results in increased expression of HYCC1 mRNA (PMID 35688559)
- [TL8-506 co-treated with IFNG protein] results in increased expression of IDO1 mRNA (PMID 35688559)
- [TL8-506 co-treated with Poly I-C] results in increased expression of IFI44 mRNA (PMID 35688559)
- [TL8-506 co-treated with Poly I-C] results in increased expression of IFIT2 mRNA (PMID 35688559)
- [TL8-506 co-treated with Poly I-C] results in increased expression of IFNB1 mRNA (PMID 35688559)
- [TL8-506 co-treated with Poly I-C] results in increased secretion of IFNB1 protein (PMID 35688559)
- IFNG protein promotes the reaction [TL8-506 results in increased secretion of [IL12A protein binds to IL12B protein]] (PMID 35688559)
- [TL8-506 co-treated with IFNG protein] results in increased expression of IGSF3 mRNA (PMID 35688559)
- [TL8-506 co-treated with IFNG protein] results in increased expression of IL12A mRNA (PMID 35688559)
- [TL8-506 co-treated with IFNG protein] results in increased expression of IL12B mRNA (PMID 35688559)
- [TL8-506 co-treated with IFNG protein] results in increased expression of IL15 mRNA (PMID 35688559)
- [TL8-506 co-treated with IFNG protein] results in increased expression of IL1A mRNA (PMID 35688559)
- [TL8-506 co-treated with IFNG protein] results in increased expression of IL1B mRNA (PMID 35688559)
- [TL8-506 co-treated with IFNG protein] results in increased expression of IL23A mRNA (PMID 35688559)
- [TL8-506 co-treated with IFNG protein] results in increased expression of IL27 mRNA (PMID 35688559)
- [TL8-506 co-treated with IFNG protein] results in increased expression of IL2RA mRNA (PMID 35688559)
- [TL8-506 co-treated with IFNG protein] results in increased expression of IL36G mRNA (PMID 35688559)
- [TL8-506 co-treated with IFNG protein] results in increased expression of IL6 mRNA (PMID 35688559)
- [TL8-506 co-treated with IFNG protein] results in increased expression of INHBA mRNA (PMID 35688559)
- [TL8-506 co-treated with IFNG protein] results in increased expression of IRF8 mRNA (PMID 35688559)
- [TL8-506 co-treated with IFNG protein] results in increased expression of ITGA1 mRNA (PMID 35688559)
- [TL8-506 co-treated with IFNG protein] results in increased expression of ITGB8 mRNA (PMID 35688559)
- [TL8-506 co-treated with IFNG protein] results in increased expression of JAG1 mRNA (PMID 35688559)
- [TL8-506 co-treated with IFNG protein] results in increased expression of KCNJ2 mRNA (PMID 35688559)
- [TL8-506 co-treated with IFNG protein] results in increased expression of KCNN4 mRNA (PMID 35688559)
- [TL8-506 co-treated with IFNG protein] results in increased expression of KMO mRNA (PMID 35688559)
- [TL8-506 co-treated with IFNG protein] results in increased expression of KREMEN1 mRNA (PMID 35688559)
- [TL8-506 co-treated with IFNG protein] results in increased expression of LIMK2 mRNA (PMID 35688559)
- [TL8-506 co-treated with IFNG protein] results in increased expression of LTA mRNA (PMID 35688559)
- [TL8-506 co-treated with IFNG protein] results in increased expression of MEFV mRNA (PMID 35688559)
- [TL8-506 co-treated with IFNG protein] results in increased expression of MYC mRNA (PMID 35688559)
- [TL8-506 co-treated with IFNG protein] results in increased expression of NEU4 mRNA (PMID 35688559)
- [TL8-506 co-treated with IFNG protein] results in increased expression of NFKBIZ mRNA (PMID 35688559)
- [TL8-506 co-treated with IFNG protein] results in increased expression of OASL mRNA (PMID 35688559)
- [TL8-506 co-treated with IFNG protein] results in increased expression of P2RX7 mRNA (PMID 35688559)
- [TL8-506 co-treated with IFNG protein] results in increased expression of P2RY6 mRNA (PMID 35688559)
- [TL8-506 co-treated with IFNG protein] results in increased expression of PAWR mRNA (PMID 35688559)
- [TL8-506 co-treated with IFNG protein] results in increased expression of PDCD1LG2 mRNA (PMID 35688559)
- [TL8-506 co-treated with IFNG protein] results in increased expression of PDGFRA mRNA (PMID 35688559)
- [TL8-506 co-treated with IFNG protein] results in increased expression of PLEKHN1 mRNA (PMID 35688559)
- [TL8-506 co-treated with IFNG protein] results in increased expression of POU3F1 mRNA (PMID 35688559)
- [TL8-506 co-treated with IFNG protein] results in increased expression of PRDM1 mRNA (PMID 35688559)
- [TL8-506 co-treated with IFNG protein] results in increased expression of PRR5L mRNA (PMID 35688559)
- [TL8-506 co-treated with IFNG protein] results in increased expression of RAB33A mRNA (PMID 35688559)
- [TL8-506 co-treated with IFNG protein] results in increased expression of SCARF1 mRNA (PMID 35688559)
- [TL8-506 co-treated with IFNG protein] results in increased expression of SERPINB2 mRNA (PMID 35688559)
- [TL8-506 co-treated with IFNG protein] results in increased expression of SLAMF8 mRNA (PMID 35688559)
- [TL8-506 co-treated with IFNG protein] results in increased expression of SLC1A2 mRNA (PMID 35688559)
- [TL8-506 co-treated with IFNG protein] results in increased expression of SMN1 mRNA (PMID 35688559)
- [TL8-506 co-treated with IFNG protein] results in increased expression of SNTB1 mRNA (PMID 35688559)
- [TL8-506 co-treated with IFNG protein] results in increased expression of SOCS1 mRNA (PMID 35688559)
- [TL8-506 co-treated with IFNG protein] results in increased expression of SOCS2 mRNA (PMID 35688559)
- [TL8-506 co-treated with IFNG protein] results in increased expression of SOCS3 mRNA (PMID 35688559)
- [TL8-506 co-treated with IFNG protein] results in increased expression of SOD2 mRNA (PMID 35688559)
- [TL8-506 co-treated with IFNG protein] results in increased expression of STEAP1B mRNA (PMID 35688559)
- [TL8-506 co-treated with IFNG protein] results in increased expression of TBKBP1 mRNA (PMID 35688559)
- [TL8-506 co-treated with IFNG protein] results in increased expression of TBX21 mRNA (PMID 35688559)
- [TL8-506 co-treated with IFNG protein] results in increased expression of TCF7L2 mRNA (PMID 35688559)
- [TL8-506 co-treated with IFNG protein] results in increased expression of TCFL5 mRNA (PMID 35688559)
- [TL8-506 co-treated with IFNG protein] results in increased expression of TLCD1 mRNA (PMID 35688559)
- [TL8-506 co-treated with IFNG protein] results in increased expression of TLR4 mRNA (PMID 35688559)
- [TL8-506 co-treated with IFNG protein] results in increased expression of TNFAIP6 mRNA (PMID 35688559)
- [TL8-506 co-treated with IFNG protein] results in increased expression of TNF mRNA (PMID 35688559)
- [TL8-506 co-treated with IFNG protein] results in increased expression of TNF protein (PMID 35688559)
- [TL8-506 co-treated with IFNG protein] results in increased expression of UBD mRNA (PMID 35688559)
- [TL8-506 co-treated with IFNG protein] results in increased expression of WNT4 mRNA (PMID 35688559)
- [TL8-506 co-treated with IFNG protein] results in increased expression of XIRP1 mRNA (PMID 35688559)
- [TL8-506 co-treated with IFNG protein] results in increased expression of ZBTB6 mRNA (PMID 35688559)
- [TL8-506 co-treated with IFNG protein] results in increased expression of ZFYVE28 mRNA (PMID 35688559)
- [TL8-506 co-treated with IFNG protein] results in increased secretion of IL18 protein (PMID 35688559)
- [TL8-506 co-treated with Poly I-C] results in increased expression of IFNLR1 mRNA (PMID 35688559)
- [TL8-506 co-treated with Poly I-C] results in increased expression of IGF2R mRNA (PMID 35688559)
- [TL8-506 co-treated with Poly I-C] results in increased expression of IGSF3 mRNA (PMID 35688559)
- [TL8-506 co-treated with Poly I-C] results in increased secretion of IL10 protein (PMID 35688559)
- Poly I-C promotes the reaction [TL8-506 results in increased secretion of [IL12A protein binds to IL12B protein]] (PMID 35688559)
- [TL8-506 co-treated with Poly I-C] results in increased expression of IL12A mRNA (PMID 35688559)
- [TL8-506 co-treated with Poly I-C] results in increased secretion of [IL12A protein binds to IL12B protein] (PMID 35688559)
- TL8-506 results in increased secretion of [IL12A protein binds to IL12B protein] (PMID 35688559)
- [TL8-506 co-treated with Poly I-C] results in increased expression of IL12B mRNA (PMID 35688559)
- [TL8-506 co-treated with Poly I-C] results in increased secretion of IL13 protein (PMID 35688559)
- [TL8-506 co-treated with Poly I-C] results in increased expression of IL1A mRNA (PMID 35688559)
- [TL8-506 co-treated with Poly I-C] results in increased secretion of IL1A protein (PMID 35688559)
- [TL8-506 co-treated with Poly I-C] results in increased expression of IL1B mRNA (PMID 35688559)
- [TL8-506 co-treated with Poly I-C] results in increased secretion of IL1B protein (PMID 35688559)
- [TL8-506 co-treated with Poly I-C] results in increased expression of IL1R1 mRNA (PMID 35688559)
- [TL8-506 co-treated with Poly I-C] results in increased expression of IL1RN mRNA (PMID 35688559)
- [TL8-506 co-treated with Poly I-C] results in increased secretion of IL21 protein (PMID 35688559)
- [TL8-506 co-treated with Poly I-C] results in increased secretion of IL22 protein (PMID 35688559)
- [TL8-506 co-treated with Poly I-C] results in increased expression of IL23A mRNA (PMID 35688559)
- [TL8-506 co-treated with Poly I-C] results in increased secretion of IL23A protein (PMID 35688559)
- [TL8-506 co-treated with Poly I-C] results in increased secretion of IL27 protein (PMID 35688559)
- [TL8-506 co-treated with Poly I-C] results in increased expression of IL2RA mRNA (PMID 35688559)
- [TL8-506 co-treated with Poly I-C] results in increased secretion of IL3 protein (PMID 35688559)
- [TL8-506 co-treated with Poly I-C] results in increased secretion of IL4 protein (PMID 35688559)
- [TL8-506 co-treated with Poly I-C] results in increased expression of IL6 mRNA (PMID 35688559)
- [TL8-506 co-treated with Poly I-C] results in increased secretion of IL6 protein (PMID 35688559)
- [TL8-506 co-treated with Poly I-C] results in increased expression of INSIG1 mRNA (PMID 35688559)
- [TL8-506 co-treated with Poly I-C] results in increased expression of ISG20 mRNA (PMID 35688559)
- [TL8-506 co-treated with Poly I-C] results in increased expression of ITGA1 mRNA (PMID 35688559)
- [TL8-506 co-treated with Poly I-C] results in increased expression of ITGB8 mRNA (PMID 35688559)
- [TL8-506 co-treated with Poly I-C] results in increased expression of KIAA1522 mRNA (PMID 35688559)
- [TL8-506 co-treated with Poly I-C] results in increased expression of KIF3B mRNA (PMID 35688559)
- [TL8-506 co-treated with Poly I-C] results in increased expression of KMO mRNA (PMID 35688559)
- [TL8-506 co-treated with Poly I-C] results in increased expression of LAMC1 mRNA (PMID 35688559)
- [TL8-506 co-treated with Poly I-C] results in increased expression of LIMS2 mRNA (PMID 35688559)
- [TL8-506 co-treated with Poly I-C] results in increased expression of LTA mRNA (PMID 35688559)
- [TL8-506 co-treated with Poly I-C] results in increased expression of MACC1 mRNA (PMID 35688559)
- [TL8-506 co-treated with Poly I-C] results in increased expression of MACROH2A2 mRNA (PMID 35688559)
- [TL8-506 co-treated with Poly I-C] results in increased expression of MAP3K8 mRNA (PMID 35688559)
- [TL8-506 co-treated with Poly I-C] results in increased expression of MAP4K5 mRNA (PMID 35688559)
- [TL8-506 co-treated with Poly I-C] results in increased expression of MBP mRNA (PMID 35688559)
- [TL8-506 co-treated with Poly I-C] results in increased expression of MFHAS1 mRNA (PMID 35688559)
- [TL8-506 co-treated with Poly I-C] results in increased expression of MGLL mRNA (PMID 35688559)
- [TL8-506 co-treated with Poly I-C] results in increased expression of MGST1 mRNA (PMID 35688559)
- [TL8-506 co-treated with Poly I-C] results in increased expression of NANS mRNA (PMID 35688559)
- [TL8-506 co-treated with Poly I-C] results in increased expression of NCF2 mRNA (PMID 35688559)
- [TL8-506 co-treated with Poly I-C] results in increased expression of NEDD4L mRNA (PMID 35688559)
- [TL8-506 co-treated with Poly I-C] results in increased expression of NFKBIZ mRNA (PMID 35688559)
- [TL8-506 co-treated with Poly I-C] results in increased expression of NHP2 mRNA (PMID 35688559)
- [TL8-506 co-treated with Poly I-C] results in increased expression of NIPA1 mRNA (PMID 35688559)
- [TL8-506 co-treated with Poly I-C] results in increased expression of NOP58 mRNA (PMID 35688559)
- [TL8-506 co-treated with Poly I-C] results in increased expression of OASL mRNA (PMID 35688559)
- [TL8-506 co-treated with Poly I-C] results in increased expression of PDGFB mRNA (PMID 35688559)
- [TL8-506 co-treated with Poly I-C] results in increased expression of PELI1 mRNA (PMID 35688559)
- [TL8-506 co-treated with Poly I-C] results in increased expression of PIM1 mRNA (PMID 35688559)
- [TL8-506 co-treated with Poly I-C] results in increased expression of PLAGL2 mRNA (PMID 35688559)
- [TL8-506 co-treated with Poly I-C] results in increased expression of PLAUR mRNA (PMID 35688559)
- [TL8-506 co-treated with Poly I-C] results in increased expression of PMAIP1 mRNA (PMID 35688559)
- [TL8-506 co-treated with Poly I-C] results in increased expression of PRKCI mRNA (PMID 35688559)
- [TL8-506 co-treated with Poly I-C] results in increased expression of RAB29 mRNA (PMID 35688559)
- [TL8-506 co-treated with Poly I-C] results in increased expression of RAB3IP mRNA (PMID 35688559)
- [TL8-506 co-treated with Poly I-C] results in increased expression of RASSF8 mRNA (PMID 35688559)
- [TL8-506 co-treated with Poly I-C] results in increased expression of RFFL mRNA (PMID 35688559)
- [TL8-506 co-treated with Poly I-C] results in increased expression of RIPOR2 mRNA (PMID 35688559)
- [TL8-506 co-treated with Poly I-C] results in increased expression of SGMS2 mRNA (PMID 35688559)
- [TL8-506 co-treated with Poly I-C] results in increased expression of SHROOM1 mRNA (PMID 35688559)
- [TL8-506 co-treated with Poly I-C] results in increased expression of SLC7A1 mRNA (PMID 35688559)
- [TL8-506 co-treated with Poly I-C] results in increased expression of SNTB1 mRNA (PMID 35688559)
- [TL8-506 co-treated with Poly I-C] results in increased expression of SOCS1 mRNA (PMID 35688559)
- [TL8-506 co-treated with Poly I-C] results in increased expression of SOCS3 mRNA (PMID 35688559)
- [TL8-506 co-treated with Poly I-C] results in increased expression of SOD2 mRNA (PMID 35688559)
- [TL8-506 co-treated with Poly I-C] results in increased expression of STAT5A mRNA (PMID 35688559)
- [TL8-506 co-treated with Poly I-C] results in increased expression of STEAP1B mRNA (PMID 35688559)
- [TL8-506 co-treated with Poly I-C] results in increased expression of STK17B mRNA (PMID 35688559)
- [TL8-506 co-treated with Poly I-C] results in increased expression of TACSTD2 mRNA (PMID 35688559)
- [TL8-506 co-treated with Poly I-C] results in increased expression of TAGAP mRNA (PMID 35688559)
- [TL8-506 co-treated with Poly I-C] results in increased expression of TCF7 mRNA (PMID 35688559)
- [TL8-506 co-treated with Poly I-C] results in increased expression of TCF7L2 mRNA (PMID 35688559)
- [TL8-506 co-treated with Poly I-C] results in increased expression of TCFL5 mRNA (PMID 35688559)
- [TL8-506 co-treated with Poly I-C] results in increased expression of TFRC mRNA (PMID 35688559)
- [TL8-506 co-treated with Poly I-C] results in increased expression of THAP2 mRNA (PMID 35688559)
- [TL8-506 co-treated with Poly I-C] results in increased expression of TJP1 mRNA (PMID 35688559)
- [TL8-506 co-treated with Poly I-C] results in increased expression of TLCD1 mRNA (PMID 35688559)
- [TL8-506 co-treated with Poly I-C] results in increased expression of TMEM268 mRNA (PMID 35688559)
- [TL8-506 co-treated with Poly I-C] results in increased expression of TNF mRNA (PMID 35688559)
- [TL8-506 co-treated with Poly I-C] results in increased secretion of TNF protein (PMID 35688559)
- [TL8-506 co-treated with Poly I-C] results in increased expression of TNFSF9 mRNA (PMID 35688559)
- [TL8-506 co-treated with Poly I-C] results in increased expression of TRAF3IP2 mRNA (PMID 35688559)
- [TL8-506 co-treated with Poly I-C] results in increased expression of TUBB2A mRNA (PMID 35688559)
- [TL8-506 co-treated with Poly I-C] results in increased expression of UTP6 mRNA (PMID 35688559)
- [TL8-506 co-treated with Poly I-C] results in increased expression of WNT4 mRNA (PMID 35688559)
- [TL8-506 co-treated with Poly I-C] results in increased expression of WTAP mRNA (PMID 35688559)
- [TL8-506 co-treated with Poly I-C] results in increased expression of ZBTB32 mRNA (PMID 35688559)
- [TL8-506 co-treated with Poly I-C] results in increased expression of ZMYND11 mRNA (PMID 35688559)

Effects on cell and tissue processes:
- [TL8-506 co-treated with Poly I-C] results in increased cell migration, in Dendritic Cells (PMID 35688559)
